L-proline degradation into L-glutamate in Staphylococcus aureus (strain JH1)

Class: Amino-acid degradation

Sub-pathway: L-glutamate from L-proline
Step 2 of 2: 1-pyrroline-5-carboxylate dehydrogenase, gene rocA (SaurJH1_2630), UniProt A6U4T5, EC 1.2.1.88
  L-glutamate 5-semialdehyde + NAD(+) + H2O = L-glutamate + NADH + 2 H(+) [RHEA:30235]
  Function: Oxidizes L-glutamate 5-semialdehyde (the open-chain tautomer of 1-pyrroline-5-carboxylate/P5C) to L-glutamate in the second step of proline degradation.
  Evidence for the pathway: by sequence model
